Reaction: L-asparagine (MNXM1107821) [side 1] + Na(+) (MNXM27) [side 1] + L-cysteine (MNXM738068) [side 2] = L-asparagine (MNXM1107821) [side 2] + Na(+) (MNXM27) [side 2] + L-cysteine (MNXM738068) [side 1]
Mass and charge balanced. Transport between compartments.
Compounds:
- L-asparagine (MNXM1107821; chebi:58048), C4H8N2O3, charge 0, SMILES NC(=O)C[C@H]([NH3+])C(=O)[O-]
- Na(+) (MNXM27; chebi:29101), Na, charge 1, SMILES [Na+]
- L-cysteine (MNXM738068; chebi:35235), C3H7NO2S, charge 0, SMILES [NH3+][C@@H](CS)C(=O)[O-]

The same reaction in each source database:
- BiGG: L-Asparagine [cytosol] + Sodium [cytosol] + L-Cysteine [extracellular] = L-Cysteine [cytosol] + L-Asparagine [extracellular] + Sodium [extracellular]
- VMH: Sodium [extracellular] + L-asparagine [extracellular] + L-cysteine [cytosol] => Sodium [cytosol] + L-asparagine [cytosol] + L-cysteine [extracellular]

Names: L-cysteine/L-asparagine Na-dependent exchange (Asn-L in)

Source identifiers: BiGG ASNCYSNaEx, VMH ASNCYSNaEx
MetaNetX MNXR96054
